NR5A2: innate immunity interactions
Curated in InnateDB. Organism: Homo sapiens.

HNF1A interacts with NR5A2 (physical association; NR5A2 dna). chromatin immunoprecipitation assays, hepatocyte, liver, PMID 14988562